MNXR183590: acyl-[acyl-carrier-protein] 4-desaturase

Reaction: a (4Z,9Z)-octadec-4,9-dienoyl-[acp] + 2 Oxidized-ferredoxins + 2 H2O = 2 H(+) + 2 Reduced-ferredoxins + O-(S-(9Z)-octadecenoylpantetheine-4'-phosphoryl)-L-serine residue + O2
Mass and charge balanced.
EC numbers: 1.14.19.11 (acyl-[acyl-carrier-protein] 4-desaturase)

The same reaction in each source database:
- ModelSEED rxn40638: O2 + Oleoyl-ACPs + 2 Reduced-ferredoxins = 2 H2O + 2 Oxidized-ferredoxins + 4Z-9Z-Octadec-4-9-dienoyl-acp
